microRNA: hsa-miR-641
Species: Homo sapiens
Database: miRTarBase
Content: experimentally tested microRNA to target interactions; genes are those of the organism named

Repressed targets with strong evidence (6):
- SNAP25 (synaptosome associated protein 25): Luciferase reporter assay (site TTCTGTA, TGCTGTA); PMID 24391914
- XIAP (X-linked inhibitor of apoptosis): Luciferase reporter assay, Western blotting, Immunoprecipitaion (IP), qRT-PCR; PMID 33907579
- CDR1 (cerebellar degeneration related 1): Luciferase reporter assay, Western blotting, Immunoprecipitaion (IP), qRT-PCR; PMID 33907579
- MTOR (mechanistic target of rapamycin kinase): Luciferase reporter assay, Western blotting, Immunoprecipitaion (IP), Immunohistochemistry (IHC), qRT-PCR; PMID 32423991
- AKT3 (AKT serine/threonine kinase 3): Luciferase reporter assay, Western blotting, Immunoprecipitaion (IP), Immunohistochemistry (IHC), qRT-PCR; PMID 32423991
- CDR1-AS (CDR1 antisense RNA): Luciferase reporter assay, Western blotting, Immunoprecipitaion (IP), Immunohistochemistry (IHC), qRT-PCR; PMID 24398324, 20371350, 32423991

Weak evidence from CLASH, PMID 23622248 (1):
TOB1

Weak evidence from HITS-CLIP, PMID 19536157 (2):
- ANK1 (ankyrin 1)
- NLN (neurolysin)

Weak evidence from HITS-CLIP, PMID 21572407 (1):
STAM

Weak evidence from HITS-CLIP, PMID 23313552 (8):
ATP6V1G1, CDKN2B, FGD4, LDLR, NRIP1, P2RY1, THOC2, UTP18

Weak evidence from HITS-CLIP, PMID 23824327 (9):
KRTAP4-9 SKIC3 MAP1B MAPK10 PSD4 WWC2 THSD7A SAR1A NOP53

Weak evidence from HITS-CLIP, PMID 27418678 (4):
- FIGN (fidgetin, microtubule severing factor)
- PSMB9 (proteasome 20S subunit beta 9)
- POLR1G (RNA polymerase I subunit G)
- IDE (insulin degrading enzyme)

Weak evidence from PAR-CLIP, PMID 20371350 (29):
- ANKRD36 (ankyrin repeat domain 36)
- DEPDC1B (DEP domain containing 1B)
- EIF2AK4 (eukaryotic translation initiation factor 2 alpha kinase 4)
- GOLT1B (golgi transport 1B)
- GXYLT1 (glucoside xylosyltransferase 1)
- ID4 (inhibitor of DNA binding 4)
- KPNA6 (karyopherin subunit alpha 6)
- LIMCH1 (LIM and calponin homology domains 1)
- MOB1A (MOB kinase activator 1A)
- MYL12B (myosin light chain 12B)
- NBPF1 (NBPF member 1)
- NBPF10 (NBPF member 10)
- NBPF11 (NBPF member 11)
- NBPF12 (NBPF member 12)
- NBPF14 (NBPF member 14)
- NBPF15 (NBPF member 15)
- NBPF3 (NBPF member 3)
- NREP (neuronal regeneration related protein)
- NUFIP2 (nuclear FMR1 interacting protein 2)
- NUS1 (NUS1 dehydrodolichyl diphosphate synthase subunit)
- PPM1A (protein phosphatase, Mg2+/Mn2+ dependent 1A)
- PRDM6 (PR/SET domain 6)
- PTP4A1 (protein tyrosine phosphatase 4A1)
- SLC67A2 (solute carrier family 67 member 2)
- SNHG32 (small nucleolar RNA host gene 32)
- TES (testin LIM domain protein)
- TMEM98 (transmembrane protein 98)
- UBE2V2 (ubiquitin conjugating enzyme E2 V2)
- UBN2 (ubinuclein 2)

Weak evidence from PAR-CLIP, PMID 21572407 (8):
AXIN2, CDK1, DDX3X, KPNA2, MDM2, PPP6C, SLC35G2, SLC71A2

Weak evidence from PAR-CLIP, PMID 22012620 (10):
DIAPH2 DLC1 DNTTIP2 HOXD1 LPP PARP15 PIGN RPS4Y1 SULT1B1 UST

Weak evidence from PAR-CLIP, PMID 22100165 (3):
IQGAP2, KLHL32, SGCD

Weak evidence from PAR-CLIP, PMID 23446348 (7):
- SEPTIN2 (septin 2)
- REST (RE1 silencing transcription factor)
- CREBRF (CREB3 regulatory factor)
- H2AC12 (H2A clustered histone 12)
- SLC25A37 (solute carrier family 25 member 37)
- DCAF7 (DDB1 and CUL4 associated factor 7)
- EIF4A2 (eukaryotic translation initiation factor 4A2)

Weak evidence from PAR-CLIP, PMID 23592263 (12):
B4GALT5, CALM3, CANX, CLDND1, KIF5B, KLHL21, LIN54, MIEF1, POGZ, SIKE1, TET3, TNFAIP1

Weak evidence from PAR-CLIP, PMID 24398324 (2):
- ZNF106 (zinc finger protein 106)
- SDE2 (spliceosome associated SDE2)

Weak evidence from PAR-CLIP, PMID 26701625 (3):
SETD7, SIAH2, CDKN1A

Weak evidence from PAR-CLIP, PMID 27292025 (3):
- NFE2L1 (NFE2 like bZIP transcription factor 1)
- PMAIP1 (phorbol-12-myristate-13-acetate-induced protein 1)
- BCL2L11 (BCL2 like 11)
